MNXR197666: RXN-8005.c

Reaction: UDP (MNXM1102128) + Cyanidin 5-O-glucoside (MNXM1370294) = UDP-alpha-D-glucose (MNXM1364019) + IdB 1027 (MNXM1372543)
Mass and charge balanced.
EC numbers: 2.4.1.-

The same reaction in each source database:
- ModelSEED rxn24556 (RXN-8005.c): IdB 1027 + UDP-GLUCOSE = UDP + cyanidin 5-O-beta-D-glucoside
- ModelSEED rxn37342 (RXN-8005.c.metaexp.CPD-12575): UDP-glucose + IdB 1027 = UDP + cyanidin 5-O-beta-D-glucoside
